Pathway: 5-phospho-alpha-D-ribose 1-diphosphate biosynthesis
Organism: Pongo abelii (Sumatran orangutan) (Pongo pygmaeus abelii)

Class: Metabolic intermediate biosynthesis

Sub-pathway: 5-phospho-alpha-D-ribose 1-diphosphate from D-ribose 5-phosphate (route I)
Step 1 of 1: Ribose-phosphate pyrophosphokinase 1, gene PRPS1, UniProt Q5RFJ7, EC 2.7.6.1
  D-ribose 5-phosphate + ATP => 5-phospho-alpha-D-ribose 1-diphosphate + AMP + H(+) [RHEA:15609]
  Cofactors: Mg(2+)
  Regulation: Activated by magnesium and inorganic phosphate.
  Function: Catalyzes the synthesis of phosphoribosylpyrophosphate (PRPP) that is essential for nucleotide synthesis.
  Evidence for the pathway: by similarity
Step 1 of 1: Ribose-phosphate pyrophosphokinase 2, gene PRPS2, UniProt Q5R8F8, EC 2.7.6.1
  D-ribose 5-phosphate + ATP => 5-phospho-alpha-D-ribose 1-diphosphate + AMP + H(+) [RHEA:15609]
  Cofactors: Mg(2+)
  Regulation: Activated by magnesium. Activated by inorganic phosphate (Pi) that binds D-ribose 5-phosphate binding site. Inhibited by GDP. Feedback inhibition by purine nucleotides is less sensitive than inhibition by 2,3-diphosphoglycerate. ADP can regulate enzyme activity through competitive inhibition and allosteric inhibition by affecting the conformation of regulatory flexible (RF) loop. The ADP of allosteric site can interact with RF loop, leading to the regulation of ATP conformation in active site. Competitive inhibition of ADP by binding to the ATP active site in the hexamer where also binds magnesium. Thermal inactivation at 55 degrees Celsius.
  Evidence for the pathway: by similarity
